Antimonite (cpd11598) in ModelSEED biochemistry

formula H3O3Sb, charge 0, mass 122.0; SMILES [OH][Sb]([OH])[OH]; InChIKey JXYAODGLKNBUTA-UHFFFAOYSA-N

Synonyms: antimonite ion

MetaCyc ANTIMONITE

Formed in:
- Antimonite [inside] <=> Antimonite [outside] (rxn05498, EC 2.A.59.-.-)
Consumed in:
- Antimonite + EG12235-MONOMER <=> CPLX0-7739 (rxn28723)
- Antimonite => H3SbO3 (rxn60714)